Caption: (A) Proposed biosynthetic pathway to 10-epi-HSAF (1) and koyanamide A (2). (B) SGR815 encoded in the SGR810-815 cluster has been shown to hydroxylate the C25 position in compound c []. (C) The photochemical [4 + 4] cycloaddition converting alteramide A to intramolecularly cyclized alteramide A has been confirmed [].
Paper: Genome Mining and Metabolic Profiling Uncover Polycyclic Tetramate Macrolactams from Streptomyces koyangensis SCSIO 5802. Wenjuan Ding, et al. Mar Drugs. 2021 Aug;19(8):440. PMC8399814, F4
Pathway figure: Genome Mining and Metabolic Profiling Uncover Polycyclic Tetramate Macrolactams from Streptomyces koyangensis SCSIO 5802
